Organism: Homo sapiens

Regulation collected from pathway and interaction resources:
1. ICAM3 (Intercellular adhesion molecule 3) acts on [this gene product] [CellPhoneDB, CellTalkDB, HPRD, connectomeDB2020; PMID 15795245, 10721994, 11017109, 11799126]
2. CEACAM1 (Cell adhesion molecule CEACAM1) acts on [this gene product] [CellPhoneDB, CellTalkDB, HPRD, ICELLNET, LRdb, connectomeDB2020; PMID 16282604, 16246332]
3. ICAM1 (Intercellular adhesion molecule 1) acts on [this gene product] [Ramilowski2015; PMID 11257134]
4. ICAM5 (Intercellular adhesion molecule 5) acts on [this gene product] [CellChatDB; PMID 15795245]
5. SPI1 (Transcription factor PU.1) acts on [this gene product] [SPIKE; PMID 16051608]
6. Signalling regulators without a cited paper, each activates [this gene product]: LPCAT4, TLR1 [Wang]
7. Signalling regulators without a cited paper, each inhibits [this gene product]: MBL2 [Wang]
8. SPI1 (Transcription factor PU.1) induces transcription of [this gene product] [ExTRI, GEREDB, PAZAR, TFactS; PMID 16051608, 19386588]
9. Binding partners, no direction known: [this gene product] [BioGRID, HINT, HPRD, Lit-BM-17; PMID 11739956, 11384997, 31469191]; CLEC4M [HINT, HPRD; PMID 11384997, 33961781]; ICAM2 [CellPhoneDB, HPRD; PMID 11017109]; VAC14 [HuRI, IntAct; PMID 25416956, 29892012]

Intercellular roles and location: adhesion, cell adhesion, cell surface, cell surface ligand, extracellular, intracellular, ligand, plasma membrane, receptor, secreted, transmembrane, transmembrane predicted

Target: CD209
Identifier: Q9NNX6
Protein name: CD209 antigen